Automatic matches of the figure's words to Homo sapiens gene names (unchecked): PDK1, TSC2, TSC1, RHEB, PTEN, SOD1, MAF1
Automatic matches of the figure's words to Mus musculus gene names (unchecked): Pdk1, Tsc2, Tsc1, Rheb, Pten, Sod1, Maf1

Caption: A simplified diagram showing the mechanistic target of rapamycin (mTORC1) signaling pathway and the potential targets by RNA-mediated strategy such as the anti-sense oligonucleotide (ODN).Inhibition and activation are denoted by “⊥” and “↓”, respectively. 4EBP: Eukaryotic translation initiation factor 4E binding protein; AKT: a serine/threonine protein kinase encoded by the oncogene in the transforming retrovirus isolated from the thymoma cell line AKT-8, which is derived from the Stock A Strain k AKR mouse originally inbred in the laboratory of Dr. C. P. Rhoads by K. B. Rhoads at the Rockefeller Institute/protein kinase B; PDK1: protein 3-phosphoinositide-dependent protein kinase-1; PI3K: phosphoinositide 3-kinase; PIP2: phosphatidylinositol biphosphate; PIP3: phosphatidylinositol trisphosphate; PRAS40: proline-rich Akt substrate of 40 kDa; PTEN: phosphatase and tensin homolog; Rheb: ras homologenriched in brain; RTK: receptor tyrosine kinase; S6K: ribosomal protein S6 kinase; SOD1: superoxide dismutase 1; TSC: tuberous sclerosis complex.
Paper: Brain delivering RNA-based therapeutic strategies by targeting mTOR pathway for axon regeneration after central nervous system injury. Ming-Xi Li, et al. Neural Regen Res. 2022 Oct;17(10):2157-2165. PMC9083176, F1
Pathway figure: Brain delivering RNA-based therapeutic strategies by targeting mTOR pathway for axon regeneration after central nervous system injury
